Listeria monocytogenes 10403S: transport reactions (part 1 of 2)

Source: 10403s_RastCyc

Reactions (part 1 of 2):
- Co2+ [out] => Co2+ [in] (TRANS-RXN-141A; location: plasma membrane (sensu Gram-positive Bacteria))
   enzyme: Transmembrane component CbiQ of energizing module of cobalt ECF transporter, encoded by LMRG_00652; evidence: computational
   enzyme: FIG008845: Magnesium and cobalt transport protein corA, encoded by LMRG_00526; evidence: computational
   enzyme: Additional substrate-specific component CbiN of cobalt ECF transporter, encoded by LMRG_00651; evidence: computational
   enzyme: FIG027579: magnesium and cobalt transport protein CorA, encoded by LMRG_02931; evidence: computational
   enzyme: Substrate-specific component CbiM of cobalt ECF transporter, encoded by LMRG_00650; evidence: computational
   enzyme: FIG004180: Magnesium and cobalt transport protein CorA, encoded by LMRG_00335; evidence: computational
- K+ [out] <=> K+ [in] (TRANS-RXN-143; location: plasma membrane (sensu Gram-positive Bacteria))
   enzyme: Potassium uptake protein, integral membrane component, KtrD, encoded by LMRG_02093; evidence: computational
   enzyme: FIG001086: Potassium voltage-gated channel subfamily KQT; possible potassium channel, VIC family, encoded by LMRG_01209; evidence: computational
   enzyme: Trk system potassium uptake protein trkA, encoded by LMRG_02123; evidence: computational
   enzyme: FIG000846: Osmosensitive K+ channel histidine kinase KdpD (EC 2.7.3.-), encoded by LMRG_02224; evidence: computational
   enzyme: FIG021330: Potassium efflux system KefA protein / Small-conductance mechanosensitive channel, encoded by LMRG_02113; evidence: computational
- K+ [out] + H2O [in] + ATP [in] => K+ [in] + phosphate [in] + ADP [in] (EC 3.6.3.12; TRANS-RXN-2; location: plasma membrane (sensu Gram-positive Bacteria))
   enzyme: predicted ATP-driven transporter complex of K+, encoded by LMRG_02226 + LMRG_02225 + LMRG_02227; evidence: computational
- chloride [out] => chloride [in] (TRANS-RXN-139; location: plasma membrane (sensu Gram-positive Bacteria))
   enzyme: Putative chloride channel protein, encoded by LMRG_02732; located in plasma membrane (sensu Gram-positive Bacteria); evidence: computational
- ATP [in] + spermidine [out] + H2O [in] => ADP [in] + phosphate [in] + spermidine [in] (EC 3.6.3.31; ABC-24-RXN; location: plasma membrane (sensu Gram-positive Bacteria))
   enzyme: ABC transporter, periplasmic spermidine putrescine-binding protein potD (TC_3.A.1.11.1), encoded by LMRG_02787; evidence: computational
   enzyme: predicted ATP-driven transporter complex of spermidine/putrescine, encoded by LMRG_02790 + LMRG_02789 + LMRG_02788; evidence: computational
- ATP [in] + L-glutamate [out] + H2O [in] => ADP [in] + phosphate [in] + L-glutamate [in] (EC 3.6.3.21; ABC-13-RXN; location: plasma membrane (sensu Gram-positive Bacteria))
   enzyme: Glutamate transport ATP-binding protein, encoded by LMRG_02271; evidence: computational
- Mn2+ [out] => Mn2+ [in] (RXN0-16; location: plasma membrane (sensu Gram-positive Bacteria))
   enzyme: FIG012160: Manganese transport protein MntH, encoded by LMRG_00876; evidence: computational
- H+ [out] + cyanate [out] => H+ [in] + cyanate [in] (TRANS-RXN-14; location: plasma membrane (sensu Gram-positive Bacteria))
   enzyme: FIG010014: Cyanate permease, encoded by LMRG_02046; evidence: computational
- formate [in] <=> formate [out] (TRANS-RXN-1; location: plasma membrane (sensu Gram-positive Bacteria))
   enzyme: FIG010675: Formate efflux transporter (TC 2.A.44 family), encoded by LMRG_02012; evidence: computational
   enzyme: formate/nitrite transporter family protein, encoded by LMRG_00275; evidence: computational
- nitrite [out] => nitrite [in] (TRANS-RXN-137; location: plasma membrane (sensu Gram-positive Bacteria))
   enzyme: formate/nitrite transporter family protein, encoded by LMRG_00275; evidence: computational
- H+ [out] + L-rhamnose [out] => H+ [in] + L-rhamnose [in] (TRANS-RXN-112; location: plasma membrane (sensu Gram-positive Bacteria))
   enzyme: Predicted L-rhamnose permease RhaY, encoded by LMRG_02421; evidence: computational
- H+ [out] + phosphate [out] => H+ [in] + phosphate [in] (TRANS-RXN-114; location: plasma membrane (sensu Gram-positive Bacteria))
   enzyme: Phosphate transport system permease protein PstC (TC 3.A.1.7.1), encoded by LMRG_01750; evidence: computational
   enzyme: Phosphate transport system permease protein PstA (TC 3.A.1.7.1), encoded by LMRG_01751; evidence: computational
- Fe2+ [out] + H+ [out] => Fe2+ [in] + H+ [in] (RXN0-2421; location: plasma membrane (sensu Gram-positive Bacteria))
   enzyme: Ferrous iron transport permease EfeU, encoded by LMRG_00057; evidence: computational
- ATP [in] + putrescine [out] + H2O [in] => ADP [in] + phosphate [in] + putrescine [in] (EC 3.6.3.31; ABC-25-RXN; location: plasma membrane (sensu Gram-positive Bacteria))
   enzyme: predicted ATP-driven transporter complex of spermidine/putrescine, encoded by LMRG_02790 + LMRG_02789 + LMRG_02788; evidence: computational
- H+ [out] + L-lysine [out] => H+ [in] + L-lysine [in] (TRANS-RXN-58; location: plasma membrane (sensu Gram-positive Bacteria))
   enzyme: Lysine-specific permease, encoded by LMRG_02868; evidence: computational
- H+ [out] + a tripeptide [out] => H+ [in] + a tripeptide [in] (TRANS-RXN0-267; location: plasma membrane (sensu Gram-positive Bacteria))
   enzyme: Di/tripeptide permease DtpT, encoded by dtpT (LMRG_00237); located in plasma membrane (sensu Gram-positive Bacteria); evidence: computational
- Mg2+ [out] => Mg2+ [in] (TRANS-RXN-141; location: plasma membrane (sensu Gram-positive Bacteria))
   enzyme: FIG004180: Magnesium and cobalt transport protein CorA, encoded by LMRG_00335; evidence: computational
   enzyme: FIG008845: Magnesium and cobalt transport protein corA, encoded by LMRG_00526; evidence: computational
   enzyme: FIG010969: magnesium transporter, CorA family, encoded by LMRG_00241; evidence: computational
   enzyme: FIG027579: magnesium and cobalt transport protein CorA, encoded by LMRG_02931; evidence: computational
- ATP [in] + H2O [in] + phosphate [out] => ADP [in] + 2 phosphate [in] + H+ [in] (EC 3.6.3.27; 3.6.3.27-RXN; location: plasma membrane (sensu Gram-positive Bacteria))
   enzyme: Phosphate ABC transporter, periplasmic phosphate-binding protein PstS (TC 3.A.1.7.1), encoded by LMRG_01749; evidence: computational
   enzyme: Phosphate transport ATP-binding protein PstB, encoded by pstB (LMRG_01753); located in plasma membrane (sensu Gram-positive Bacteria); evidence: computational
   enzyme: Phosphate transport ATP-binding protein PstB (TC 3.A.1.7.1), encoded by LMRG_01752; evidence: computational
- maltose [out] + ATP [in] + H2O [in] => maltose [in] + ADP [in] + phosphate [in] (EC 3.6.3.19; ABC-16-RXN; location: plasma membrane (sensu Gram-positive Bacteria))
   enzyme: ABC transporter, permease protein YbbP clustered with maltose/maltodextrin transporter / Tlr1762 protein, encoded by LMRG_01274; evidence: computational
   enzyme: Maltose/maltodextrin ABC transporter, substrate binding periplasmic protein MalE, encoded by LMRG_01279; evidence: computational
   enzyme: predicted ATP-driven transporter complex of maltose/a maltodextrin, encoded by LMRG_01277 + LMRG_01278; evidence: computational
- 4 H+ [in] => 4 H+ [out] (RXN-13519)
   enzyme: NADH dehydrogenase (EC 1.6.99.3) in cluster with putative pheromone precursor, encoded by LMRG_02183
- 4-aminobutanoate [in] + L-glutamate [out] => L-glutamate [in] + 4-aminobutanoate [out] (TRANS-RXN-261; location: plasma membrane (sensu Gram-positive Bacteria))
   enzyme: Probable glutamate/gamma-aminobutyrate antiporter, encoded by gadT2 (LMRG_01480), gadT1 (LMRG_00140); evidence: computational
- H2O [in] + ATP [in] + L-methionine [out] => phosphate [in] + ADP [in] + L-methionine [in] (EC 7.4.2.11; RXN0-4522; location: plasma membrane (sensu Gram-positive Bacteria))
   enzyme: Methionine ABC transporter substrate-binding protein, encoded by LMRG_01831; evidence: computational
   enzyme: predicted ATP-driven transporter complex of L-methionine, encoded by LMRG_01829 + LMRG_01830, LMRG_02588 + LMRG_02586 + LMRG_02587; evidence: computational
- Ca2+ [out] + ATP [out] + H2O [out] <=> Ca2+ [in] + ADP [out] + phosphate [out] + H+ [out] (EC 3.6.3.8; 3.6.3.8-RXN)
   enzyme: Calcium-transporting ATPase, encoded by lmcA1 (LMRG_02264)
- Fe2+ [out] => Fe2+ [in] (TRANS-RXN-8; location: plasma membrane (sensu Gram-positive Bacteria))
   enzyme: Ferrous iron transport peroxidase EfeB, encoded by LMRG_00059; evidence: computational
   enzyme: FIG009252: ferrous iron transport protein A, encoded by LMRG_01257; evidence: computational
   enzyme: FIG014199: Ferrous iron transport protein B, encoded by LMRG_01258; evidence: computational
- H+ [out] + uracil [out] => H+ [in] + uracil [in] (TRANS-RXN-132; location: plasma membrane (sensu Gram-positive Bacteria))
   enzyme: Uracil permease, encoded by LMRG_00986; evidence: computational
   enzyme: Xanthine/uracil/thiamine/ascorbate permease family protein, encoded by LMRG_00255, LMRG_01577; evidence: computational
   enzyme: Cytosine/purine/uracil/thiamine/allantoin permease family protein, encoded by LMRG_00148; located in plasma membrane (sensu Gram-positive Bacteria); evidence: computational
- phosphate [out] => phosphate [in] (TRANS-RXN0-470; location: plasma membrane (sensu Gram-positive Bacteria))
   enzyme: PiT family inorganic phosphate transporter, encoded by LMRG_00098; evidence: computational
   enzyme: FIG009601: Probable low-affinity inorganic phosphate transporter, encoded by LMRG_01582; evidence: computational
- H+ [out] + cytosine [out] => H+ [in] + cytosine [in] (TRANS-RXN-116; location: plasma membrane (sensu Gram-positive Bacteria))
   enzyme: Cytosine/purine/uracil/thiamine/allantoin permease family protein, encoded by LMRG_00148; located in plasma membrane (sensu Gram-positive Bacteria); evidence: computational
- Zn2+ [out] + H2O [in] + ATP [in] => Zn2+ [in] + ADP [in] + phosphate [in] (EC 7.2.2.20; ABC-63-RXN; location: plasma membrane (sensu Gram-positive Bacteria))
   enzyme: predicted ATP-driven transporter complex of Zn2+, encoded by LMRG_02400 + LMRG_02399 + LMRG_02398, LMRG_00898 + LMRG_00899; evidence: computational
   enzyme: FIG100821: Zinc ABC transporter, periplasmic-binding protein ZnuA, encoded by LMRG_01296; evidence: computational
- 5,6-dimethylbenzimidazole [out] => 5,6-dimethylbenzimidazole [in] (TRANS-RXN0-463; location: plasma membrane (sensu Gram-positive Bacteria))
   enzyme: Substrate-specific component CblT of predicted B12-regulated ECF transporter for dimethylbenzimidazole, encoded by LMRG_00636; evidence: computational
- a teichoic acid [in] + H2O [in] + ATP [in] <=> a teichoic acid [out] + phosphate [in] + ADP [in] (EC 3.6.3.40; 3.6.3.40-RXN; location: plasma membrane (sensu Gram-positive Bacteria))
   enzyme: Teichoic acid export ATP-binding protein TagH (EC 3.6.3.40), encoded by LMRG_00537
- biotin [out] => biotin [in] (TRANS-RXN0-240; location: plasma membrane (sensu Gram-positive Bacteria))
   enzyme: Substrate-specific component BioY of biotin ECF transporter, encoded by LMRG_00281; evidence: computational
- Mg2+ [out] + H2O [in] + ATP [in] <=> Mg2+ [in] + ADP [in] + phosphate [in] + H+ [in] (EC 3.6.3.2; 3.6.3.2-RXN; location: extracellular space to cytosol)
   enzyme: FIG009233: Mg(2+) transport ATPase, P-type (EC 3.6.3.2), encoded by LMRG_02235
- a quaternary amine [out] + H2O [in] + ATP [in] <=> a quaternary amine [in] + phosphate [in] + ADP [in] + H+ [in] (EC 3.6.3.32; 3.6.3.32-RXN; location: extracellular space to cytosol)
   enzyme: Glycine betaine ABC transport system, ATP-binding protein OpuAA (EC 3.6.3.32), encoded by LMRG_02114, LMRG_00873
- xanthine [out] + H+ [out] => xanthine [in] + H+ [in] (RXN-5076; location: plasma membrane (sensu Gram-positive Bacteria))
   enzyme: Xanthine permease, encoded by LMRG_01031; located in plasma membrane (sensu Gram-positive Bacteria); evidence: computational
   enzyme: Xanthine/uracil/thiamine/ascorbate permease family protein, encoded by LMRG_01577, LMRG_00255; evidence: computational
- ATP [in] + L-glutamine [out] + H2O [in] => ADP [in] + phosphate [in] + L-glutamine [in] (EC 3.6.3.21; ABC-12-RXN; location: plasma membrane (sensu Gram-positive Bacteria))
   enzyme: FIG005035: ABC transporter membrane-spanning permease - glutamine transport, encoded by LMRG_02531; evidence: computational
- ATP [in] + cob(I)alamin [out] + H2O [in] => ADP [in] + phosphate [in] + cob(I)alamin [in] (EC 3.6.3.33; ABC-5-RXN; location: plasma membrane (sensu Gram-positive Bacteria))
   enzyme: FIG016684: Vitamin B12 ABC transporter, B12-binding component BtuF, encoded by LMRG_00535; evidence: computational
- sucrose [out] + a protein-Nπ-phospho-L-histidine [in] <=> a [protein]-L-histidine [in] + sucrose-6-phosphate [in] (EC 2.7.1.69; SUCROSEPHOSPHO-RXN; location: extracellular space to cytosol)
   enzyme: PTS system, mannose-specific IIC component (EC 2.7.1.69), encoded by mptC (LMRG_02346), LMRG_01149, mpoC (LMRG_00470)
   enzyme: PTS system, beta-glucoside-specific IIA component (EC 2.7.1.69); PTS system, cellobiose-specific IIA component (EC 2.7.1.69), encoded by LMRG_02552, LMRG_02230
   enzyme: PTS system, mannose-specific IIA component (EC 2.7.1.69), encoded by LMRG_01145
   enzyme: PTS system, mannose-specific IIB component (EC 2.7.1.69) / PTS system, fructose-specific IIB component (EC 2.7.1.69), encoded by mpoB (LMRG_02869)
   enzyme: PTS system, cellobiose-specific IIB component (EC 2.7.1.69), encoded by LMRG_00066, LMRG_02569, LMRG_02551, LMRG_02014, LMRG_01933, LMRG_02228
   enzyme: PTS system, galactitol-specific IIB component (EC 2.7.1.69), encoded by LMRG_00188, LMRG_02211, LMRG_01248
   enzyme: PTS system, mannose-specific IID component (EC 2.7.1.69), encoded by LMRG_01148, mptD (LMRG_02347), mpoD (LMRG_00469)
   enzyme: PTS system, fructose-specific IIC component (EC 2.7.1.69), encoded by LMRG_00315
   enzyme: FIG172595: PTS system, fructose-specific IIABC component (EC 2.7.1.69), encoded by LMRG_02803
   enzyme: PTS system, cellobiose-specific IIA component (EC 2.7.1.69), encoded by LMRG_01930, LMRG_02016
   enzyme: Predicted galactitol operon regulator (Transcriptional antiterminator), BglG family / PTS system, mannitol/fructose-specific IIA component (EC 2.7.1.69), encoded by LMRG_02213, LMRG_00182
   enzyme: PTS system, D-allose-specific IIB component (EC 2.7.1.69) / PTS system, D-allose-specific IIC component (EC 2.7.1.69) / PTS system, D-allose-specific IIA component (EC 2.7.1.69), encoded by LMRG_00426
   enzyme: PTS system, fructose-specific IIA component (EC 2.7.1.69), encoded by LMRG_00314, LMRG_00048, LMRG_00118
   enzyme: PTS system, fructose-specific IIB component (EC 2.7.1.69), encoded by LMRG_00316, LMRG_00119
   enzyme: PTS system, galactitol-specific IIA component (EC 2.7.1.69), encoded by LMRG_00184, LMRG_01249, LMRG_02212
   enzyme: FIG029916: PTS system, cellobiose-specific IIC component (EC 2.7.1.69), encoded by LMRG_01932, LMRG_02015, LMRG_02229, LMRG_02570, LMRG_01989, LMRG_00065, LMRG_02844, LMRG_02463
   enzyme: FIG004887: PTS system, fructose-specific IIBC component (EC 2.7.1.69), encoded by LMRG_02805
   enzyme: FIG004715: PTS system, glucitol/sorbitol-specific IIA component (EC 2.7.1.69), encoded by LMRG_00224
   enzyme: PTS system, mannose-specific IIB component (EC 2.7.1.69), encoded by LMRG_01150
   enzyme: PTS system, mannitol-specific IIA component (EC 2.7.1.69), encoded by LMRG_01900
   enzyme: PTS system, galactitol-specific IIC component (EC 2.7.1.69), encoded by LMRG_02210, LMRG_00189, LMRG_01247
   enzyme: PTS system, glucitol/sorbitol-specific IIC component (EC 2.7.1.69), encoded by LMRG_00226
   enzyme: FIG172581: PTS system, fructose-specific IIBC component (EC 2.7.1.69), encoded by LMRG_02804
   enzyme: PTS system, trehalose-specific IIB component (EC 2.7.1.69) / PTS system, trehalose-specific IIC component (EC 2.7.1.69), encoded by LMRG_00704
   enzyme: PTS system, mannitol-specific IIB component (EC 2.7.1.69) / PTS system, mannitol-specific IIC component (EC 2.7.1.69), encoded by LMRG_01898
   enzyme: FIG007563: PTS system, beta-glucoside-specific IIB component (EC 2.7.1.69) / PTS system, beta-glucoside-specific IIC component (EC 2.7.1.69) / PTS system, beta-glucoside-specific IIA component (EC 2.7.1.69), encoded by LMRG_01910, LMRG_00496, LMRG_01923, LMRG_02456
   enzyme: PTS system, mannose-specific IIB component (EC 2.7.1.69) / PTS system, mannose-specific IIA component (EC 2.7.1.69), encoded by mptA (LMRG_02345)
   enzyme: PTS system, mannose-specific IIA component (EC 2.7.1.69) / PTS system, fructose-specific IIA component (EC 2.7.1.69), encoded by mpoA (LMRG_00472)
   enzyme: PTS system, fructose-specific IIA component (EC 2.7.1.69) / PTS system, fructose-specific IIB component (EC 2.7.1.69) / PTS system, fructose-specific IIC component (EC 2.7.1.69), encoded by LMRG_01508
   enzyme: PTS system, glucose-specific IIA component (EC 2.7.1.69), encoded by LMRG_02117
   enzyme: Transcriptional antiterminator of lichenan operon, BglG family / PTS system, cellobiose-specific IIA component (EC 2.7.1.69), encoded by LMRG_02571
   enzyme: FIG008488: PTS system, fructose-specific IIABC component (EC 2.7.1.69), encoded by LMRG_01963
   enzyme: PTS system, glucitol/sorbitol-specific IIB component and second of two IIC components (EC 2.7.1.69), encoded by LMRG_00225
   enzyme: FIG010683: PTS system, fructose-specific IIBC component (EIIBC-Fru) (Fructose- permease IIBC component) (Phosphotransferase enzyme II, BC component) (EC 2.7.1.69), encoded by LMRG_00049
- a protein-Nπ-phospho-L-histidine + a sugar <=> a [protein]-L-histidine + a sugar phosphate (EC 2.7.1.69; 2.7.1.69-RXN)
   enzyme: PTS system, galactitol-specific IIB component (EC 2.7.1.69), encoded by LMRG_00188, LMRG_01248, LMRG_02211
   enzyme: PTS system, galactitol-specific IIA component (EC 2.7.1.69), encoded by LMRG_01249, LMRG_00184, LMRG_02212
   enzyme: FIG029916: PTS system, cellobiose-specific IIC component (EC 2.7.1.69), encoded by LMRG_02463, LMRG_02015, LMRG_02229, LMRG_02570, LMRG_02844, LMRG_01989, LMRG_01932, LMRG_00065
   enzyme: PTS system, galactitol-specific IIC component (EC 2.7.1.69), encoded by LMRG_00189, LMRG_01247, LMRG_02210
   enzyme: PTS system, glucitol/sorbitol-specific IIC component (EC 2.7.1.69), encoded by LMRG_00226
   enzyme: PTS system, cellobiose-specific IIB component (EC 2.7.1.69), encoded by LMRG_02014, LMRG_00066, LMRG_01933, LMRG_02569, LMRG_02228, LMRG_02551
   enzyme: Transcriptional antiterminator of lichenan operon, BglG family / PTS system, cellobiose-specific IIA component (EC 2.7.1.69), encoded by LMRG_02571
   enzyme: PTS system, mannose-specific IIB component (EC 2.7.1.69) / PTS system, mannose-specific IIA component (EC 2.7.1.69), encoded by mptA (LMRG_02345)
   enzyme: Predicted galactitol operon regulator (Transcriptional antiterminator), BglG family / PTS system, mannitol/fructose-specific IIA component (EC 2.7.1.69), encoded by LMRG_02213, LMRG_00182
   enzyme: PTS system, mannose-specific IIC component (EC 2.7.1.69), encoded by mptC (LMRG_02346), mpoC (LMRG_00470), LMRG_01149
   enzyme: PTS system, fructose-specific IIC component (EC 2.7.1.69), encoded by LMRG_00315
   enzyme: FIG007563: PTS system, beta-glucoside-specific IIB component (EC 2.7.1.69) / PTS system, beta-glucoside-specific IIC component (EC 2.7.1.69) / PTS system, beta-glucoside-specific IIA component (EC 2.7.1.69), encoded by LMRG_01910, LMRG_01923, LMRG_02456, LMRG_00496
   enzyme: PTS system, beta-glucoside-specific IIA component (EC 2.7.1.69); PTS system, cellobiose-specific IIA component (EC 2.7.1.69), encoded by LMRG_02230, LMRG_02552
   enzyme: PTS system, fructose-specific IIA component (EC 2.7.1.69), encoded by LMRG_00118, LMRG_00314, LMRG_00048
   enzyme: FIG172581: PTS system, fructose-specific IIBC component (EC 2.7.1.69), encoded by LMRG_02804
   enzyme: PTS system, fructose-specific IIA component (EC 2.7.1.69) / PTS system, fructose-specific IIB component (EC 2.7.1.69) / PTS system, fructose-specific IIC component (EC 2.7.1.69), encoded by LMRG_01508
   enzyme: PTS system, mannose-specific IIA component, encoded by mpoA (LMRG_00472)
   enzyme: PTS system, fructose-specific IIB component (EC 2.7.1.69), encoded by LMRG_00119, LMRG_00316
   enzyme: FIG004887: PTS system, fructose-specific IIBC component (EC 2.7.1.69), encoded by LMRG_02805
   enzyme: PTS system, mannose-specific IID component (EC 2.7.1.69), encoded by mpoD (LMRG_00469), LMRG_01148, mptD (LMRG_02347)
   enzyme: PTS system, D-allose-specific IIB component (EC 2.7.1.69) / PTS system, D-allose-specific IIC component (EC 2.7.1.69) / PTS system, D-allose-specific IIA component (EC 2.7.1.69), encoded by LMRG_00426
   enzyme: FIG004715: PTS system, glucitol/sorbitol-specific IIA component (EC 2.7.1.69), encoded by LMRG_00224
   enzyme: PTS system, glucitol/sorbitol-specific IIB component and second of two IIC components (EC 2.7.1.69), encoded by LMRG_00225
   enzyme: PTS system, glucose-specific IIA component (EC 2.7.1.69), encoded by LMRG_02117
   enzyme: PTS system, mannitol-specific IIA component (EC 2.7.1.69), encoded by LMRG_01900
   enzyme: PTS system, cellobiose-specific IIA component (EC 2.7.1.69), encoded by LMRG_01930, LMRG_02016
   enzyme: PTS system, mannose-specific IIA component (EC 2.7.1.69), encoded by LMRG_01145
   enzyme: PTS system, mannitol-specific IIB component (EC 2.7.1.69) / PTS system, mannitol-specific IIC component (EC 2.7.1.69), encoded by LMRG_01898
   enzyme: PTS system, mannose-specific IIB component (EC 2.7.1.69), encoded by LMRG_01150
   enzyme: PTS system, trehalose-specific IIB component (EC 2.7.1.69) / PTS system, trehalose-specific IIC component (EC 2.7.1.69), encoded by LMRG_00704
   enzyme: FIG008488: PTS system, fructose-specific IIABC component (EC 2.7.1.69), encoded by LMRG_01963
   enzyme: FIG010683: PTS system, fructose-specific IIBC component (EIIBC-Fru) (Fructose- permease IIBC component) (Phosphotransferase enzyme II, BC component) (EC 2.7.1.69), encoded by LMRG_00049
   enzyme: PTS system, mannose-specific IIB component (EC 2.7.1.69) / PTS system, fructose-specific IIB component (EC 2.7.1.69), encoded by mpoB (LMRG_02869)
   enzyme: FIG172595: PTS system, fructose-specific IIABC component (EC 2.7.1.69), encoded by LMRG_02803
- fructose [out] + phosphoenolpyruvate [in] => fructose [in] + pyruvate [in] (TRANS-RXNAB3-5; location: plasma membrane (sensu Gram-positive Bacteria))
   enzyme: PTS system, fructose-specific, IIC component, encoded by LMRG_00093; evidence: computational
- dihydroxyacetone-6-phosphate [in] + pyruvate [in] => dihydroxyacetone [out] + phosphoenolpyruvate [in] (TRANS-RXNAB3-71; location: plasma membrane (sensu Gram-positive Bacteria))
   enzyme: predicted transporter complex of dihydroxyacetone, encoded by LMRG_00039 + LMRG_00038; evidence: computational
- an aminoglycoside [out] + phosphoenolpyruvate [in] => an aminoglycoside [in] + pyruvate [in] (TRANS-RXNAB3-6; location: plasma membrane (sensu Gram-positive Bacteria))
   enzyme: FIG001733: aminoglycoside phosphotransferase family protein, encoded by LMRG_01350; evidence: computational
- D-mannose [out] + phosphoenolpyruvate [in] => D-mannose [in] + pyruvate [in] (TRANS-RXNAB3-55; location: plasma membrane (sensu Gram-positive Bacteria))
   enzyme: PTS system, mannose/fructose/sorbose family, IID component, encoded by LMRG_02453; evidence: computational
